tabersonine,[reduced NADPH---hemoprotein reductase]:oxygen oxidoreductase (16-hydroxylating)
KEGG reaction R05855

Equation
Tabersonine + [Reduced NADPH---hemoprotein reductase] + Oxygen <=> 16-Hydroxytabersonine + [Oxidized NADPH---hemoprotein reductase] + H2O

Compounds
* H2O (C00001, H2O)
* Oxygen (C00007, O2)
* [Reduced NADPH---hemoprotein reductase] (C03024)
* [Oxidized NADPH---hemoprotein reductase] (C03161)
* Tabersonine (C09244, C21H24N2O2)
* 16-Hydroxytabersonine (C11643, C21H24N2O3)

Substrate-product pairs
* Tabersonine / 16-Hydroxytabersonine (RC00490)

Pathways
* Indole alkaloid biosynthesis (map00901)
* Metabolic pathways (map01100)
* Biosynthesis of secondary metabolites (map01110)

Modules
* Vinblastine biosynthesis, geissoschizine => vinblastine (M00965)

Enzymes
* tabersonine 16-hydroxylase (EC 1.14.14.103)

Orthologs
* tabersonine 16-hydroxylase (CYP71D12, K12696)

Cross-references
* RHEA: 14136
